raf1a (ZFIN:ZDB-GENE-990415-41)
Organism: Danio rerio
Type: Gene Ontology causal activity model

Annotated activities:
- raf1a acts causally upstream of or within heart development [mutant phenotype: PMID 17603482]
- raf1a acts causally upstream of or within regulation of MAPK cascade [genetic interaction: PMID 26280580]